TNFRSF1A mutation
KEGG variant 7132v1, Homo sapiens
Type: Loss of function
Gene: TNFRSF1A  TNF receptor superfamily member 1A

## Variations
mutations; OmimVar: 191190

## Networks
TNF signaling (nt06516)
Necroptosis (nt06527)

## Diseases
Tumor necrosis factor receptor-associated periodic syndrome (H00912)
Multiple sclerosis (H01490)

## References
Pettersson T et al. Setting up TRAPS. Ann Med 44:109-18 (2012) PMID:21284532
Cudrici C et al. Revisiting TNF Receptor-Associated Periodic Syndrome (TRAPS): Current Perspectives. Int J Mol Sci 21:E3263 (2020) PMID:32380704
Gregory AP et al. TNF receptor 1 genetic risk mirrors outcome of anti-TNF therapy in multiple sclerosis. Nature 488:508-511 (2012) PMID:22801493
